STUB1
Caenorhabditis elegans, UbiBrowser, known E3 ligase substrates

E3 family: UBOX

Substrates (1):
- daf-2 (Insulin-like receptor subunit beta;Protein kinase domain-containing protein;receptor protein-tyrosine kinase): PMID 28959501
